verosudil
Type: synthetic organic

Targets:
- Rho associated coiled-coil containing protein kinase 1 [ROCK1] (inhibitor, inhibition; human; PMID 21794845)
- Rho associated coiled-coil containing protein kinase 2 [ROCK2] (inhibitor, inhibition; human; PMID 21794845)